Pathway figure: Synthesis pathways of Glecaprevir.4
Paper: Advances in quinoxaline derivatives: synthetic routes and antiviral efficacy against respiratory pathogens. Fateme Dehnavi, et al. RSC Adv. 2024 Nov 7;14(48). PMC11542553, F12
